AMP biosynthesis via de novo pathway in Fusarium vanettenii (strain ATCC MYA-4622 / CBS 123669 / FGSC 9596 / NRRL 45880 / 77-13-4) (Fusarium solani subsp. pisi)

Class: Purine metabolism

Sub-pathway: AMP from IMP
Step 1 of 2: Adenylosuccinate synthetase, gene NECHADRAFT_40313, UniProt C7Z193, EC 6.3.4.4
  IMP + L-aspartate + GTP = N(6)-(1,2-dicarboxyethyl)-AMP + GDP + phosphate + 2 H(+) [RHEA:15753]
  Cofactors: Mg(2+)
  Location: Cytoplasm
  Evidence for the pathway: by sequence model
